Pathway figure: Model of the TAA biosynthetic pathway in B
Paper: Genetic and Biochemical Characterization of a Gene Operon for trans-Aconitic Acid, a Novel Nematicide from Bacillus thuringiensis. Cuiying Du, et al. J Biol Chem. 2017 Feb 24;292(8):3517-3530. PMC5336182, FIGURE 8
Automatic matches of the figure's words to Homo sapiens gene names (unchecked): KLK15

Caption: Model of the TAA biosynthetic pathway in B. thuringiensis. The TCA cycle synthesizes CAA through citric acid dehydration by ACO (gray). Instead of further hydration to isocitric acid by ACO, a portion of CAA is isomerized into TAA by aconitate isomerase TbrA (pink), which catalyzes the reversible reaction from CAA to TAA but favors the equilibrium for TAA, as indicated by the thicker black arrow. Intracellular TAA is then transported outside cells by the membrane-anchored TbrB protein (yellow), resulting in extracellular accumulation of TAA.
